MNXR202443: reaction in the MetaNetX namespace

Reaction: urate [side 1] + 2 Na(+) [side 1] = urate [side 2] + 2 Na(+) [side 2]
Mass and charge balanced. Transport between compartments.

The same reaction in each source database:
- Rhea 76339: urate(out) + 2 Na(+)(out) = urate(in) + 2 Na(+)(in)
